Equation: thiamine diphosphate + ATP = thiamine triphosphate + ADP
Left side:
- thiamine diphosphate [thiamine(1+) diphosphate(3−)]: CHEBI:58937; formula C12H16N4O7P2S, charge -2; SMILES Cc1ncc(C[n+]2csc(CCOP(=O)([O-])OP(=O)([O-])[O-])c2C)c(N)n1
- ATP [ATP(4−)]: CHEBI:30616; formula C10H12N5O13P3, charge -4; SMILES Nc1ncnc2c1ncn2[C@@H]1O[C@H](COP(=O)([O-])OP(=O)([O-])OP(=O)([O-])[O-])[C@@H](O)[C@H]1O
Right side:
- thiamine triphosphate [thiamine(1+) triphosphate(4−)]: CHEBI:58938; formula C12H16N4O10P3S, charge -3; SMILES Cc1ncc(C[n+]2csc(CCOP(=O)([O-])OP(=O)([O-])OP(=O)([O-])[O-])c2C)c(N)n1
- ADP [ADP(3−)]: CHEBI:456216; formula C10H12N5O10P2, charge -3; SMILES Nc1ncnc2c1ncn2[C@@H]1O[C@H](COP(=O)([O-])OP(=O)([O-])[O-])[C@@H](O)[C@H]1O
Reaction SMILES (left to right): CC1=NC(N)=C(C[N+]2=CSC(CCOP(=O)([O-])OP(=O)([O-])[O-])=C2C)C=N1.NC1=NC=NC2=C1N=CN2[C@@H]1O[C@H](COP(=O)([O-])OP(=O)([O-])OP(=O)([O-])[O-])[C@@H](O)[C@H]1O>>CC1=NC(N)=C(C[N+]2=CSC(CCOP(=O)([O-])OP(=O)([O-])OP(=O)([O-])[O-])=C2C)C=N1.NC1=NC=NC2=C1N=CN2[C@@H]1O[C@H](COP(=O)([O-])OP(=O)([O-])[O-])[C@@H](O)[C@H]1O
Status: approved, chemically balanced.

Literature: PMID:5661031

Enzyme classification: EC 2.7.4.15, thiamine-diphosphate kinase
Gene Ontology function: GO:0050331 thiamine-diphosphate kinase activity
Cross-references: Reactome R-HSA-997381.2; MetaCyc THIAMIN-DIPHOSPHATE-KINASE-RXN; KEGG R00616
Comment: Published in: Kikuchi, M. and Ikawa, T. Presence of an enzyme mediating transfer of phosphate from thiamine triphosphate to ADP in germinating maize. Bot. Mag. (Tokyo) 97 (1984) 193–205.
Rhea entry RHEA:11240.
